Organism: Mus musculus

Receptors in cell-cell communication lists:
1. Cd96 (T-cell surface protein tactile): listed by OmniPath ligrecextra; PMID 17971293, 23027581, 26927206, 30759143

Ligand: A0A668KLC0